# PRMT1 (protein arginine methyltransferase 1)

Organism: Homo sapiens
Source: CollecTRI2
Regulator class: candidate transcription cofactor
Content: signed links from curated resources and from text mining of abstracts (ExTRI2); counts in brackets are statements of an increase or a decrease

Activated targets (108):
- ABCB1 (ATP binding cassette subfamily B member 1): ExTRI2 (4 up, 0 down); PMID 26934120
- ABCB11 (ATP binding cassette subfamily B member 11): ExTRI2; PMID 15911693
- ACP5 (acid phosphatase 5, tartrate resistant): ExTRI2; PMID 30154485
- ACTA1 (actin alpha 1, skeletal muscle): ExTRI2; PMID 30530593
- ACTA2 (actin alpha 2, smooth muscle): ExTRI2; PMID 31813251
- AKT1 (AKT serine/threonine kinase 1): ExTRI2; PMID 33859753
- ALCAM (activated leukocyte cell adhesion molecule): ExTRI2; PMID 27175582
- ATF4 (activating transcription factor 4): ExTRI2; PMID 26657730, 31787756
- ATF6 (activating transcription factor 6): ExTRI2; PMID 31199999
- ATR (ATR checkpoint kinase): ExTRI2; PMID 38118413
- AURKB (aurora kinase B): ExTRI2; PMID 26460953
- BCAT1 (branched chain amino acid transaminase 1): ExTRI2 (2 up, 0 down); PMID 37700640
- BCL2L11 (BCL2 like 11): ExTRI2; PMID 31235809
- BTG1 (BTG anti-proliferation factor 1): ExTRI2; PMID 3941529
- CCND1 (cyclin D1): ExTRI2 (2 up, 0 down); PMID 31015230
- CCR3 (C-C motif chemokine receptor 3): ExTRI2; PMID 22387551
- CDH2 (cadherin 2): ExTRI2 (2 up, 0 down); PMID 31607134, 29097184
- CEBPB (CCAAT enhancer binding protein beta): ExTRI2 (2 up, 0 down); PMID 30530593, 35921899
- CITED2 (Cbp/p300 interacting transactivator with ED-rich tail 2): ExTRI2; PMID 18413343
- CTNNB1 (catenin beta 1): ExTRI2 (3 up, 0 down); PMID 31520395, 37554218, 29097184
- CTNND1 (catenin delta 1): ExTRI2; PMID 37444572
- DNMT1 (DNA methyltransferase 1): ExTRI2; PMID 37991725
- DUSP4 (dual specificity phosphatase 4): ExTRI2; PMID 36152748
- EGFR (epidermal growth factor receptor): ExTRI2 (6 up, 0 down); PMID 33853662, 30755821, 25284789, 35053470, 26571401, 28643125
- EIF2AK3 (eukaryotic translation initiation factor 2 alpha kinase 3): ExTRI2; PMID 31199999
- EYA1 (EYA transcriptional coactivator and phosphatase 1): ExTRI2; PMID 27849571, 28213359
- EZH2 (enhancer of zeste 2 polycomb repressive complex 2 subunit): ExTRI2; PMID 33092789, 36239067
- FEN1 (flap structure-specific endonuclease 1): ExTRI2 (2 up, 0 down); PMID 32861926
- FN1 (fibronectin 1): ExTRI2; PMID 26795953
- FOS (Fos proto-oncogene, AP-1 transcription factor subunit): ExTRI2; PMID 37564212
- G6PC1 (glucose-6-phosphatase catalytic subunit 1): ExTRI2; PMID 22932905
- GATA1 (GATA binding protein 1): ExTRI2; PMID 23483889
- GLI1 (GLI family zinc finger 1): ExTRI2; PMID 27758883, 37657666, 32859041
- GRHL3 (grainyhead like transcription factor 3): ExTRI2; PMID 28943242
- GYPA (glycophorin A (MNS blood group)): ExTRI2; PMID 23483889
- HLA-A (major histocompatibility complex, class I, A): ExTRI2; PMID 17142760
- HMOX1 (heme oxygenase 1): ExTRI2; PMID 27183873
- HNRNPR (heterogeneous nuclear ribonucleoprotein R): ExTRI2; PMID 20541591
- HSPA5 (heat shock protein family A (Hsp70) member 5): ExTRI2, NTNU Curated; PMID 15899857
- IL10 (interleukin 10): ExTRI2; PMID 30236171
- IL17A (interleukin 17A): ExTRI2; PMID 29794014
- IL1B (interleukin 1 beta): ExTRI2; PMID 31492498
- IL25 (interleukin 25): ExTRI2; PMID 33476674
- IL33 (interleukin 33): ExTRI2; PMID 33476674
- IL6 (interleukin 6): ExTRI2 (3 up, 1 down); PMID 33460120, 28744817, 30236171
- IRS1 (insulin receptor substrate 1): ExTRI2; PMID 17971302
- ITGAX (integrin subunit alpha X): ExTRI2; PMID 35705491
- KAT6A (lysine acetyltransferase 6A): ExTRI2; PMID 26766589
- KDM1A (lysine demethylase 1A): ExTRI2; PMID 34619150
- KLF1 (KLF transcription factor 1): ExTRI2; PMID 23483889
- KMT2A (lysine methyltransferase 2A): ExTRI2; PMID 26766589
- LCN2 (lipocalin 2): ExTRI2 (2 up, 0 down); PMID 33859753
- LIG4 (DNA ligase 4): ExTRI2; PMID 33742119
- MAP3K7 (mitogen-activated protein kinase kinase kinase 7): ExTRI2; PMID 35609127
- MAPK14 (mitogen-activated protein kinase 14): ExTRI2; PMID 31541584
- MAPKAPK2 (MAPK activated protein kinase 2): ExTRI2; PMID 32429593
- MFF (mitochondrial fission factor): ExTRI2 (2 up, 0 down); PMID 34049973
- MIRLET7I (microRNA let-7i): ExTRI2 (3 up, 0 down); PMID 33239422
- MMP1 (matrix metallopeptidase 1): ExTRI2; PMID 34147561
- MMP2 (matrix metallopeptidase 2): ExTRI2; PMID 36239067
- MMP9 (matrix metallopeptidase 9): ExTRI2; PMID 36239067
- MRC1 (mannose receptor C-type 1): ExTRI2; PMID 28652407
- MSX1 (msh homeobox 1): ExTRI2; PMID 29727702
- MYC (MYC proto-oncogene, bHLH transcription factor): ExTRI2 (4 up, 0 down); PMID 28652407, 33418111, 37700640, 34683150
- MYCN (MYCN proto-oncogene, bHLH transcription factor): ExTRI2; PMID 27571165
- MYOCD (myocardin): ExTRI2 (3 up, 0 down); PMID 34635781
- MYOD1 (myogenic differentiation 1): ExTRI2; PMID 27849571, 31634638
- MYOG (myogenin): ExTRI2 (2 up, 0 down); PMID 31634638
- NCOA2 (nuclear receptor coactivator 2): ExTRI2; PMID 26766589
- NDUFS6 (NADH:ubiquinone oxidoreductase subunit S6): ExTRI2; PMID 37558663
- NFE2 (nuclear factor, erythroid 2): ExTRI2; PMID 23483889
- NMBR (neuromedin B receptor): ExTRI2; PMID 24211191
- NR0B2 (nuclear receptor subfamily 0 group B member 2): ExTRI2 (2 up, 0 down); PMID 21554248, 15911693
- NR1H4 (nuclear receptor subfamily 1 group H member 4): ExTRI2; PMID 15911693
- NR1I2 (nuclear receptor subfamily 1 group I member 2): ExTRI2 (2 up, 0 down); PMID 19144646
- NR4A1 (nuclear receptor subfamily 4 group A member 1): ExTRI2; PMID 19095693
- PDCD1LG2 (programmed cell death 1 ligand 2): ExTRI2 (2 up, 0 down); PMID 32245889
- PGR (progesterone receptor): ExTRI2; PMID 32563156
- PHGDH (phosphoglycerate dehydrogenase): ExTRI2; PMID 36823188
- PPARG (peroxisome proliferator activated receptor gamma): ExTRI2 (4 up, 0 down); PMID 28652407, 33741434, 28330868, 35921899
- PPARGC1A (PPARG coactivator 1 alpha): ExTRI2 (4 up, 0 down); PMID 30530593, 35401831
- PTGS2 (prostaglandin-endoperoxide synthase 2): ExTRI2 (2 up, 0 down); PMID 37525933, 26795953
- PTX3 (pentraxin 3): ExTRI2 (2 up, 0 down); PMID 36647288
- RAG1 (recombination activating 1): ExTRI2; PMID 28628091
- RAG2 (recombination activating 2): ExTRI2; PMID 28628091
- RRM2 (ribonucleotide reductase regulatory subunit M2): ExTRI2 (4 up, 0 down); PMID 36651245
- RUNX1 (RUNX family transcription factor 1): ExTRI2 (3 up, 0 down); PMID 36152748, 31655611, 18316480
- RYR1 (ryanodine receptor 1): ExTRI2; PMID 15118362
- SERBP1 (SERPINE1 mRNA binding protein 1): ExTRI2; PMID 22442049, 28267599
- SLC2A1 (solute carrier family 2 member 1): ExTRI2; PMID 35841066
- SMAD2 (SMAD family member 2): ExTRI2; PMID 31607134
- SMAD3 (SMAD family member 3): ExTRI2 (4 up, 0 down); PMID 29907569, 31607134, 37525933
- SMARCA4 (SWI/SNF related BAF chromatin remodeling complex subunit ATPase 4): ExTRI2; PMID 33853662
- SNAI1 (snail family transcriptional repressor 1): ExTRI2 (2 up, 0 down); PMID 31607134, 29097184
- SPI1 (Spi-1 proto-oncogene): ExTRI2; PMID 18316480
- SRSF1 (serine and arginine rich splicing factor 1): ExTRI2; PMID 37938975
- STAT3 (signal transducer and activator of transcription 3): ExTRI2 (2 up, 0 down); PMID 19095693, 37525933
- SYNCRIP (synaptotagmin binding cytoplasmic RNA interacting protein): ExTRI2; PMID 18492485
- TBK1 (TANK binding kinase 1): ExTRI2 (2 up, 0 down); PMID 34551290
- TFF1 (trefoil factor 1): ExTRI2 (3 up, 0 down); PMID 16861234
- TGFB1 (transforming growth factor beta 1): ExTRI2 (2 up, 0 down); PMID 37525933, 31607134
- TNF (tumor necrosis factor): ExTRI2 (2 up, 0 down); PMID 31492498, 28744817
- TNFSF10 (TNF superfamily member 10): ExTRI2; PMID 31235809
- TP53BP1 (tumor protein p53 binding protein 1): ExTRI2; PMID 29651020, 16294045, 33993920
- TSLP (thymic stromal lymphopoietin): ExTRI2; PMID 33476674
- VIM (vimentin): ExTRI2 (3 up, 1 down); PMID 31607134, 37859611, 29097184, 33460120
- WDR24 (WD repeat domain 24): ExTRI2; PMID 36995937
- ZEB1 (zinc finger E-box binding homeobox 1): ExTRI2 (5 up, 1 down); PMID 37859611, 30194893, 26813495

Repressed targets (51):
- CDH1 (cadherin 1): ExTRI2 (2 up, 4 down); PMID 30826432, 37859611, 29097184, 31607134, 37525933, 29337056
- SMURF2 (SMAD specific E3 ubiquitin protein ligase 2): ExTRI2 (1 up, 1 down); PMID 26126536
- DLG4 (discs large MAGUK scaffold protein 4): ExTRI2; PMID 31492498
- BDNF (brain derived neurotrophic factor): ExTRI2; PMID 31492498
- NEUROG3 (neurogenin 3): ExTRI2 (1 up, 1 down); PMID 37394590, 30968621
- CD274 (CD274 molecule): ExTRI2 (2 up, 1 down); PMID 32245889, 37193698
- FOXO1 (forkhead box O1): ExTRI2 (2 up, 4 down); PMID 26472729, 18951081, 22532369, 18951090, 29128891
- TAL1 (TAL bHLH transcription factor 1, erythroid differentiation factor): ExTRI2; PMID 28545085
- ALPL (alkaline phosphatase, biomineralization associated): ExTRI2; PMID 26034040
- AXIN1 (axin 1): ExTRI2 (2 up, 1 down); PMID 21242974
- CAMK2G (calcium/calmodulin dependent protein kinase II gamma): ExTRI2 (0 up, 2 down); PMID 30504773
- NFE2L2 (NFE2 like bZIP transcription factor 2): ExTRI2 (1 up, 1 down); PMID 27183873, 31492498, 16756760
- CAMK2D (calcium/calmodulin dependent protein kinase II delta): ExTRI2 (1 up, 1 down); PMID 26377474
- MAP3K5 (mitogen-activated protein kinase kinase kinase 5): ExTRI2 (2 up, 6 down); PMID 22095282, 29186683
- CASP3 (caspase 3): ExTRI2 (1 up, 4 down); PMID 37525933, 36651245, 35863589, 36440275
- STAT1 (signal transducer and activator of transcription 1): ExTRI2; PMID 19136629
- HIF1A (hypoxia inducible factor 1 subunit alpha): ExTRI2 (1 up, 2 down); PMID 24451260, 24121109, 26187670
- TRIM63 (tripartite motif containing 63): ExTRI2; PMID 30653406
- NANOG (Nanog homeobox): ExTRI2; PMID 32169107
- SPP1 (secreted phosphoprotein 1): ExTRI2; PMID 26034040
- PRMT6 (protein arginine methyltransferase 6): ExTRI2; PMID 37901302, 30653406
- CFLAR (CASP8 and FADD like apoptosis regulator): ExTRI2; PMID 33769609
- PMAIP1 (phorbol-12-myristate-13-acetate-induced protein 1): ExTRI2; PMID 36440275
- HLA-B (major histocompatibility complex, class I, B): ExTRI2 (1 up, 1 down); PMID 27521225
- MAP1LC3A (microtubule associated protein 1 light chain 3 alpha): ExTRI2; PMID 30653406
- NCAM1 (neural cell adhesion molecule 1): ExTRI2; PMID 31884067
- HBG1 (hemoglobin subunit gamma 1): ExTRI2; PMID 33587951
- RAB11A (RAB11A, member RAS oncogene family): ExTRI2; PMID 36063421
- ACSL1 (acyl-CoA synthetase long chain family member 1): ExTRI2 (0 up, 2 down); PMID 37144835
- CDKN1A (cyclin dependent kinase inhibitor 1A): ExTRI2 (0 up, 3 down); PMID 36440275, 29383172, 30741995
- ITGA2B (integrin subunit alpha 2b): ExTRI2 (1 up, 1 down); PMID 20442406, 18316480
- RBM15 (RNA binding motif protein 15): ExTRI2 (1 up, 1 down); PMID 26575292, 36152748
- FBXO32 (F-box protein 32): ExTRI2; PMID 30653406
- SERPINE1 (serpin family E member 1): ExTRI2; PMID 30741995
- LAMA1 (laminin subunit alpha 1): ExTRI2; PMID 36440275
- FOXO3 (forkhead box O3): ExTRI2 (0 up, 2 down); PMID 30653406
- YAP1 (Yes1 associated transcriptional regulator): ExTRI2 (2 up, 1 down); PMID 31478263, 29097184
- CASP8 (caspase 8): ExTRI2 (0 up, 2 down); PMID 36651245
- TP53 (tumor protein p53): ExTRI2 (1 up, 3 down); PMID 34440533, 30741995, 18581285, 36440275
- SLC22A17 (solute carrier family 22 member 17): ExTRI2; PMID 33859753
- BCL2 (BCL2 apoptosis regulator): ExTRI2; PMID 26472729
- B3GAT1 (beta-1,3-glucuronyltransferase 1): ExTRI2 (0 up, 2 down); PMID 31884067
- HNF4A (hepatocyte nuclear factor 4 alpha): ExTRI2 (1 up, 2 down); PMID 29023917, 31235809, 17052457
- FUS (FUS DNA/RNA binding protein): ExTRI2; PMID 26895297, 23152885, 21187067
- KCNQ2 (potassium voltage-gated channel subfamily Q member 2): ExTRI2; PMID 27466704
- CDK5 (cyclin dependent kinase 5): ExTRI2 (1 up, 1 down); PMID 26377474
- GFAP (glial fibrillary acidic protein): ExTRI2 (1 up, 1 down); PMID 28695568, 33460120
- GRIA2 (glutamate ionotropic receptor AMPA type subunit 2): ExTRI2; PMID 31884067
- FAS (Fas cell surface death receptor): ExTRI2; PMID 34155784
- PERP (p53 apoptosis effector related to PMP22): ExTRI2; PMID 36440275
- C5 (complement C5): ExTRI2; PMID 34027271

Targets with no sign in the literature, given a positive sign by the database's default rules (70):
- FMR1 (fragile X messenger ribonucleoprotein 1): ExTRI2; PMID 37152432, 20064924
- HNRNPUL1 (heterogeneous nuclear ribonucleoprotein U like 1): ExTRI2; PMID 26020839
- MCU (mitochondrial calcium uniporter): ExTRI2; PMID 27642082
- UCP2 (uncoupling protein 2): ExTRI2; PMID 29113301
- CCND2 (cyclin D2): ExTRI2; PMID 25284789
- ATF5 (activating transcription factor 5): ExTRI2; PMID 32415090
- SRSF9 (serine and arginine rich splicing factor 9): ExTRI2; PMID 19557313
- CDKN2A (cyclin dependent kinase inhibitor 2A): ExTRI2; PMID 33999432
- BRAF (B-Raf proto-oncogene, serine/threonine kinase): ExTRI2; PMID 25284789
- SREBF1 (sterol regulatory element binding transcription factor 1): ExTRI2; PMID 33769609
- TWIST1 (twist family bHLH transcription factor 1): ExTRI2; PMID 25847239
- MDM4 (MDM4 regulator of p53): ExTRI2; PMID 32521264
- FKBP5 (FKBP prolyl isomerase 5): ExTRI2; PMID 23395110
- RBMS3 (RNA binding motif single stranded interacting protein 3): ExTRI2; PMID 37673892
- HMGA1 (high mobility group AT-hook 1): ExTRI2; PMID 16157300, 17550233
- CYP3A4 (cytochrome P450 family 3 subfamily A member 4): ExTRI2; PMID 19144646, 38176619
- PABPN1 (poly(A) binding protein nuclear 1): ExTRI2; PMID 22697391
- TNS4 (tensin 4): ExTRI2; PMID 33853662
- GLI2 (GLI family zinc finger 2): ExTRI2; PMID 32859041
- RARB (retinoic acid receptor beta): ExTRI2; PMID 16782888
- KHDRBS1 (KH RNA binding domain containing, signal transduction associated 1): ExTRI2; PMID 19095693, 19289494, 28057797
- NRIP1 (nuclear receptor interacting protein 1): ExTRI2; PMID 17053781
- IL2 (interleukin 2): ExTRI2; PMID 35040433
- IFNAR1 (interferon alpha and beta receptor subunit 1): ExTRI2; PMID 9029147
- RNF187 (ring finger protein 187): ExTRI2; PMID 23624934
- CDK6 (cyclin dependent kinase 6): ExTRI2; PMID 25284789
- NOS3 (nitric oxide synthase 3): ExTRI2; PMID 26527496
- ILF3 (interleukin enhancer binding factor 3): ExTRI2; PMID 10749851
- MMP13 (matrix metallopeptidase 13): ExTRI2; PMID 28744817
- COL2A1 (collagen type II alpha 1 chain): ExTRI2; PMID 28744817
- SMAD6 (SMAD family member 6): ExTRI2; PMID 17118358
- HBP1 (HMG-box transcription factor 1): ExTRI2; PMID 35941115
- CDK4 (cyclin dependent kinase 4): ExTRI2; PMID 28628091
- EWSR1 (EWS RNA binding protein 1): ExTRI2; PMID 16044463
- SOX2 (SRY-box transcription factor 2): ExTRI2; PMID 36377249
- CAT (catalase): ExTRI2; PMID 22785485
- UBAP2L (ubiquitin associated protein 2 like): ExTRI2; PMID 26381755
- EIF4A1 (eukaryotic translation initiation factor 4A1): ExTRI2; PMID 18700728
- HNRNPA2B1 (heterogeneous nuclear ribonucleoprotein A2/B1): ExTRI2; PMID 10772824
- BAD (BCL2 associated agonist of cell death): ExTRI2; PMID 21444773
- ADAMTS5 (ADAM metallopeptidase with thrombospondin type 1 motif 5): ExTRI2; PMID 28744817
- TSC2 (TSC complex subunit 2): ExTRI2; PMID 33273660
- PIAS1 (protein inhibitor of activated STAT 1): ExTRI2; PMID 19136629
- TMPRSS2 (transmembrane serine protease 2): ExTRI2; PMID 23395110
- NR3C1 (nuclear receptor subfamily 3 group C member 1): ExTRI2; PMID 20354172
- RPS3 (ribosomal protein S3): ExTRI2; PMID 19460357
- CD79A (CD79a molecule): ExTRI2; PMID 20231378
- HNRNPA1 (heterogeneous nuclear ribonucleoprotein A1): ExTRI2; PMID 27979648
- NONO (non-POU domain containing octamer binding): ExTRI2; PMID 33420374
- AKT3 (AKT serine/threonine kinase 3): ExTRI2; PMID 25284789
- G3BP1 (G3BP stress granule assembly factor 1): ExTRI2; PMID 34029587, 25350748, 28972166
- HNRNPK (heterogeneous nuclear ribonucleoprotein K): ExTRI2; PMID 18495660
- ACAN (aggrecan): ExTRI2; PMID 28744817
- GAPDH (glyceraldehyde-3-phosphate dehydrogenase): ExTRI2; PMID 29665354
- TSLIG3A (tRNA splicing ligase complex subunit 3A): ExTRI2; PMID 28040436, 26503212, 26825979, 36757215
- CHTOP (chromatin target of PRMT1): ExTRI2; PMID 22872859, 25284789
- FBL (fibrillarin rRNA 2'-O-methyltransferase): ExTRI2; PMID 12523648
- SIRT1 (sirtuin 1): ExTRI2; PMID 26583059
- BRCA1 (BRCA1 DNA repair associated): ExTRI2; PMID 20614009
- DSP (desmoplakin): ExTRI2; PMID 25733715
- KCNQ1 (potassium voltage-gated channel subfamily Q member 1): ExTRI2; PMID 35580065
- BCR (BCR activator of RhoGEF and GTPase): ExTRI2; PMID 20231378
- USP11 (ubiquitin specific peptidase 11): ExTRI2; PMID 34728620
- ATM (ATM serine/threonine kinase): ExTRI2; PMID 37541219
- CNOT8 (CCR4-NOT transcription complex subunit 8): ExTRI2; PMID 17264152
- FLT3 (fms related receptor tyrosine kinase 3): ExTRI2; PMID 31395602
- NOS2 (nitric oxide synthase 2): ExTRI2; PMID 16467652
- ESR1 (estrogen receptor 1): ExTRI2; PMID 18657504
- KLF4 (KLF transcription factor 4): ExTRI2; PMID 35137179
- POLB (DNA polymerase beta): ExTRI2; PMID 17116746
